# NCL-SYK complex

Organism: Homo sapiens
Source: CORUM
Cell line: MDA-MB-231 cell line
Purification: anti tag coimmunoprecipitation
Reference: PMID 25092868

Syk binds to and phosphorylates nucleolin (NCL) enhancing the ability of nucleolin to protect Bcl-xL mRNA from degradation and to promote cell survival.

Subunits (2):
- NUCLEOLIN (nucleolin multifunctional protein): Nucleolin
- SYK (spleen associated tyrosine kinase): Tyrosine-protein kinase SYK

Synonyms: Nucleolin-SYK complex
Functions: peptidyl-tyrosine phosphorylation; regulation of apoptotic process; mRNA stabilization
